# Aliphatic sulfonate ABC transporter complex
Organism: Escherichia coli K-12
Complex Portal accession: CPX-4313
Also called: ssuABC complex
Assembly: Heteropentamer

A sulfonate-sulfur utilization system required for the import of aliphatic sulfonates as a source of sulfur. The complex is expressed only under conditions of sulfate or cysteine starvation. Member of the ATP-binding cassette (ABC) transporter family, prokaryote-type (PK-type) subfamily.

Properties: ATP-binding cassette (ABC) transporters are integral membrane proteins that actively transport molecules across the lipid membrane against a concentration gradient, using the energy derived from the hydrolysis of ATP. ABC transporters are composed of two transmembrane domains (TMDs) which are the integral membrane proteins and two nucleotide binding domain (NBDs) proteins associated with the TMDs on one side of the membrane. The TMDs form the transport channel and consist of several membrane-spanning alpha-helices. The NBDs bind and hydrolyse ATP. ATP binding induces conformational changes in the NBDs, forcing them into closer contact and forming the characteristic nucleotide sandwich dimer. This then causes a conformational change in the TMDs which results in the opening of the transport channel. The PK-type ABC transporters are importers that require additional periplasmic binding proteins to recruit substrates from the extracellular space and deliver them to the core transporter. Typically each component in PK-type ABC transporters is a separate protein, arising from an individual gene in an operon coding for the complete transporter.

Gene Ontology: ATP-binding cassette (ABC) transporter complex, substrate-binding subunit-containing (GO:0055052); ATP binding (GO:0005524); cellular response to sulfur starvation (GO:0010438); alkanesulfonate binding (GO:0043210); alkanesulfonate transmembrane transporter activity (GO:0042959); ATPase-coupled transmembrane transporter activity (GO:0042626); membrane (GO:0016020)

Components:
ssuB (Aliphatic sulfonates import ATP-binding protein SsuB, UniProt P0AAI1), 2 copies
ssuC (Putative aliphatic sulfonates transport permease protein SsuC, UniProt P75851), 2 copies
ssuA (Putative aliphatic sulfonates-binding protein, UniProt P75853), 1 copy

Ligands: Alkanesulfonate (CHEBI:134249)
EC: :7.6.2.14
Evidence: biological system reconstruction evidence based on inference from background scientific knowledge used in manual assertion (ECO:0005547)
References: PMID 18634750, PMID 10781534